Interplay between disulfidptosis and antitumor immunity
Disulfidptosis and its emerging relevance in cancer and immunity. Qidong Li, et al. Ferroptosis Oxid Stress. 2025;1(NA). PMC12879491, F4

Interplay between disulfidptosis and antitumor immunity. SLC7A11 imports cystine into CD8+ T cells, where NADPH generated by the PPP reduces it to cysteine, preventing disulfide stress and preserving cytoskeletal integrity. During CD8+ T cell exhaustion, chronic T cell receptor signaling activates STAT3, which induces LDHB expression. LDHB inhibits G6PD, the rate-limiting enzyme in the PPP that converts G6P to 6-phosphogluconolactone while generating NADPH, thereby suppressing PPP-derived NADPH. When NADPH is depleted, cystine accumulates, causing aberrant disulfide bonding in ACPs, actin network collapse, and disulfidptosis in CD8+ T cells. This accelerates T cell exhaustion and weakens antitumor immunity. Created in BioRender. SLC7A11: solute carrier family 7 member 1; NADPH: reduced nicotinamide adenine dinucleotide phosphate; STAT3: signal transducer and activator of transcription 3; LDHB: lactate dehydrogenase B; G6PD: glucose-6-phosphate dehydrogenase; G6P: glucose-6-phosphate; PPP: pentose phosphate pathway; ACPs: actin cytoskeleton proteins

Candidate Homo sapiens genes, from OCR of the figure and alias matching: STAT3, G6PD, LDHB, SLC7A11
